P-TEFb(Cyclin T1:Cdk9) complex (P-TEFb(Cyclin T1:Cdk9) complex [nucleoplasm])
Signalling relations curated in SPIKE. Organism: Homo sapiens.
Generated from Reactome P_TEFb_Cyclin_T1_Cdk9__complex__nucleoplasm_1

- Complex with members: CDK9, CCNT1